Mitochondrial respiratory chain complex II
Organism: Mus musculus
Complex Portal accession: CPX-562
Also called: Succinate dehydrogenase complex; succinate dehydrogenase (ubiquinone); respiratory chain complex II; complex II; succinate:ubiquinone oxidoreductase; CII; SQR; fumarate reductase complex; menaquinol: fumarate oxidoreductase; succinic dehydrogenase
Assembly: Heterotetramer

Key role in aerobic respiration, in which mitochondrial enzymes accept electrons from electron carriers reduced in glycolysis and the tricarboxylic acid cycle. Catalyzes the oxidation of succinate to fumarate as part of tricarboxylic acid cycle and and transfers the electrons to coenzyme Q of the respiratory chain to form ubiquinol. Under most conditions the electrons are used to reduce oxygen, allowing ATP synthesis. Sdh1 and Sdh2 form the catalytic dimer that is anchored to the matrix surface of the mitochondrial inner membrane by Sdh3 and Sdh4, integral membrane proteins of the membrane dimer. Electrons flow from succinate to the FAD, and sequentially through the [2Fe:2S], the [4Fe:4S], and the [3Fe:4S] clusters. From there, electrons enter the membrane dimer which contains a b-type heme and the active site for ubiquinone reduction.

Gene Ontology: respiratory chain complex II (succinate dehydrogenase) (GO:0045273); mitochondrial inner membrane (GO:0005743); succinate dehydrogenase (ubiquinone) activity (GO:0008177); tricarboxylic acid cycle (GO:0006099); mitochondrial ATP synthesis coupled proton transport (GO:0042776); mitochondrial electron transport, succinate to ubiquinone (GO:0006121)

Components:
1. FAD (CHEBI:16238), 1 copy
2. tri-mu-sulfido-mu3-sulfido-triiron (CHEBI:21137), 1 copy
3. heme b (CHEBI:26355), 1 copy
4. Fe2S2 iron-sulfur cluster (CHEBI:49601), 1 copy
5. tetra-mu3-sulfido-tetrairon (CHEBI:49883), 1 copy
6. Sdha (Succinate dehydrogenase [ubiquinone] flavoprotein subunit, mitochondrial, UniProt Q8K2B3), 1 copy
7. Sdhb (Succinate dehydrogenase [ubiquinone] iron-sulfur subunit, mitochondrial, UniProt Q9CQA3), 1 copy
8. Sdhd (Succinate dehydrogenase [ubiquinone] cytochrome b small subunit, mitochondrial, UniProt Q9CXV1), 1 copy
9. Sdhc (Succinate dehydrogenase cytochrome b560 subunit, mitochondrial, UniProt Q9CZB0), 1 copy

EC: 1.3.5.1
Rhea reactions: RHEA:40523
Evidence: biological system reconstruction evidence based on inference from background scientific knowledge used in manual assertion (ECO:0005547)
References: PMID 11803021, PMID 30030361